Pathway: pentose phosphate pathway
Organism: Chlamydia trachomatis serovar L2 (strain ATCC VR-902B / DSM 19102 / 434/Bu)

Class: Carbohydrate degradation

Sub-pathway: D-ribose 5-phosphate from D-ribulose 5-phosphate (non-oxidative stage)
Step 1 of 1: Ribose-5-phosphate isomerase A, gene rpiA (CTL0465), UniProt B0B9W3, EC 5.3.1.6
  aldehydo-D-ribose 5-phosphate = D-ribulose 5-phosphate [RHEA:14657]
  Function: Catalyzes the reversible conversion of ribose-5-phosphate to ribulose 5-phosphate.
  Evidence for the pathway: by sequence model
